Next generation biofuel engineering in prokaryotes
Next generation biofuel engineering in prokaryotes. Luisa S. Gronenberg, et al. Curr Opin Chem Biol. ;17(3):462-471. PMC4211605, F2

Alcohols can be synthesized via the CoA-dependent pathway (purple) or the keto-acid pathway (blue). The latter takes advantage of native amino acid biosynthesis by decarboxylation and reduction (via the Ehrlich pathway) of the keto-acid intermediates of the Val, Leu or Ile pathways. 2-Ketobutyrate can be produced via the native threonine or the heterologous citramalate pathway. Elongation using engineered enzymes can recursively increase the product length by one carbon each round. The CoA-dependent mechanism is similar to ABE fermentation in Clostridium. Replacing the key enzyme butyryl-CoA dehydrogenase (Bcd) with an irreversible trans-enoyl-coA reductase (Ter) increases flux to butanol. Successive cycles of this pathway elongate the product by two carbons per cycle, producing hexanol from one turn, and octanol from two turns of the pathway. Double-headed arrows represent multiple steps.

Automatic matches of the figure's words to Homo sapiens gene names (unchecked): TECR
